Wnk4 (WNK lysine deficient protein kinase 4)
Mus musculus, PhosphoSitePlus regulatory sites

Protein type: EC 2.7.11.1; KINASE; Kinase, protein; Protein kinase, Other; Protein kinase, Ser/Thr (non-receptor)
UniProt: Q80UE6

Modified sites with a known effect (19):
- S64 phosphorylation: SRPSRRSsVDLGLLS | function: enzymatic activity, induced | PMID 28096417
- K154 ubiquitylation: RRREQEEkEDTETQA | function: protein degradation | note: regulates electrolyte homeostasis and involved in Pseudohypoaldosteronism type II (PHAII) pathogenesis | PMID 23576762
- K172 ubiquitylation: SPDGRYLkFDIEIGR | domain Pkinase | function: protein degradation | note: regulates electrolyte homeostasis and involved in Pseudohypoaldosteronism type II (PHAII) pathogenesis | PMID 23576762
- K183 ubiquitylation: EIGRGSFkTVYRGLD | domain Pkinase | function: protein degradation | note: regulates electrolyte homeostasis and involved in Pseudohypoaldosteronism type II (PHAII) pathogenesis | PMID 23576762
- K223 ubiquitylation: SEEVEMLkGLQHPNI | domain Pkinase | function: protein degradation | note: regulates electrolyte homeostasis and involved in Pseudohypoaldosteronism type II (PHAII) pathogenesis | PMID 23576762
- K238 ubiquitylation: VRFYDSWkSVLRGQV | domain Pkinase | function: protein degradation | note: regulates electrolyte homeostasis and involved in Pseudohypoaldosteronism type II (PHAII) pathogenesis | PMID 23576762
- K325 ubiquitylation: DLGLATLkRASFAKS | domain Pkinase | function: protein degradation | note: regulates electrolyte homeostasis and involved in Pseudohypoaldosteronism type II (PHAII) pathogenesis | PMID 23576762
- S332 phosphorylation: KRASFAKsVIGTPEF | domain Pkinase | function: phosphorylation; enzymatic activity, induced | PMID 28096417; 29921588; 34289367
- K384 ubiquitylation: NAAQIYRkVTSGTKP | domain Pkinase | function: protein degradation | note: regulates electrolyte homeostasis and involved in Pseudohypoaldosteronism type II (PHAII) pathogenesis | PMID 23576762
- K390 ubiquitylation: RKVTSGTkPNSFYKV | domain Pkinase | function: protein degradation | note: regulates electrolyte homeostasis and involved in Pseudohypoaldosteronism type II (PHAII) pathogenesis | PMID 23576762
- K447 ubiquitylation: AEEDDGEkPGLKLWL | function: protein degradation | note: regulates electrolyte homeostasis and involved in Pseudohypoaldosteronism type II (PHAII) pathogenesis | PMID 23576762
- K451 ubiquitylation: DGEKPGLkLWLRMED | domain OSR1_C | function: protein degradation | note: regulates electrolyte homeostasis and involved in Pseudohypoaldosteronism type II (PHAII) pathogenesis | PMID 23576762
- K662 ubiquitylation: QMRKNPVkTLRRRPR | function: protein degradation | note: regulates electrolyte homeostasis and involved in Pseudohypoaldosteronism type II (PHAII) pathogenesis | PMID 23576762
- K990 ubiquitylation: APISEEGkPQLVGRF | function: protein degradation | note: regulates electrolyte homeostasis and involved in Pseudohypoaldosteronism type II (PHAII) pathogenesis | PMID 23576762
- K1123 ubiquitylation: ELQNLRQkHLSEVEA | function: protein degradation | note: regulates electrolyte homeostasis and involved in Pseudohypoaldosteronism type II (PHAII) pathogenesis | PMID 23576762
- K1136 ubiquitylation: EALQTLQkKEIEDLY | function: protein degradation | note: regulates electrolyte homeostasis and involved in Pseudohypoaldosteronism type II (PHAII) pathogenesis | PMID 23576762
- K1137 ubiquitylation: ALQTLQKkEIEDLYS | function: protein degradation | note: regulates electrolyte homeostasis and involved in Pseudohypoaldosteronism type II (PHAII) pathogenesis | PMID 23576762
- S1169 phosphorylation: SCRQRRLsKGSFPTS | function: activity, inhibited | note: WNK4 phosphorylation abrogates its basal inhibition of ENaC and ROMK channels | PMID 17360471
- S1196 phosphorylation: PGIMRRNsLSGSSTG | function: enzymatic activity, induced | PMID 28096417
